Reaction catalysed:
- hydrogen sulfide + 6 oxidized [2Fe-2S]-[ferredoxin] + 3 H2O = sulfite + 6 reduced [2Fe-2S]-[ferredoxin] + 7 H(+)
Rhea reactions: hydrogen sulfide + 6 oxidized [2Fe-2S]-[ferredoxin] + 3 H2O = sulfite + 6 reduced [2Fe-2S]-[ferredoxin] + 7 H(+) (RHEA:23132)
Cofactors recorded on its proteins: siroheme (12), [4Fe-4S] cluster (12)

Swiss-Prot proteins (12 in 11 organisms):
- Arabidopsis thaliana (Mouse-ear cress): SIR (Q9LZ66)
- Glycine max (Soybean) (Glycine hispida): SIR (Q9AWB2)
- Mycobacterium bovis (strain ATCC BAA-935 / AF2122/97): sir (Q7TYP6)
- Mycobacterium tuberculosis (strain ATCC 25618 / H37Rv): sir (P9WJ03)
- Mycobacterium tuberculosis (strain CDC 1551 / Oshkosh): sir (P9WJ02)
- Mycolicibacterium paratuberculosis (strain ATCC BAA-968 / K-10) (Mycobacterium paratuberculosis): sir1 (Q73YC1), sir2 (Q73XV0)
- Nicotiana tabacum (Common tobacco): SIR1 (O82802)
- Pisum sativum (Garden pea) (Lathyrus oleraceus): SIR (Q75NZ0)
- Synechococcus elongatus (strain ATCC 33912 / PCC 7942 / FACHB-805) (Anacystis nidulans R2): sir (P30008)
- Synechocystis sp. (strain ATCC 27184 / PCC 6803 / Kazusa): sir (P72854)
- Zea mays (Maize): SIR (O23813)

This is EC 1.8.7.1, assimilatory sulfite reductase (ferredoxin).
Other names: sulfite reductase (ferredoxin)
Class: Oxidoreductases (EC 1.-.-.-) > Acting on a sulfur group of donors (EC 1.8.-.-) > With an iron-sulfur protein as acceptor (EC 1.8.7.-)
Comments:
- An iron protein.
- The enzyme participates in sulfate assimilation.
- While it is usually found in cyanobacteria, plants and algae, it has also been reported in bacteria.
- Different from EC 1.8.1.22 which is involved in prokaryotic sulfur-based energy metabolism. cf. EC 1.8.1.2.
